PIGK (phosphatidylinositol glycan anchor biosynthesis, class K)
Signalling relations curated in SPIKE. Organism: Homo sapiens.

- Member of: GPI transamidase (complex)
- Interacts with: ALPP (IP) [PMID 16189514]; GPAA1 (IP) [PMID 16189514]